4-(N-methyl-N-nitrosamino)-1-(3-pyridyl)-1-butanone
Mus musculus, Comparative Toxicogenomics Database, MeSH C016583

4-(N-methyl-N-nitrosamino)-1-(3-pyridyl)-1-butanone results in decreased expression of mRNA:
- Birc5, Cdkn1a, Fos, Jun, Mcam, Mmp9, Mta2, Plau, S100a4 (PMID 21167638)
- Slc19a2, Slc19a3 (PMID 24244374)

4-(N-methyl-N-nitrosamino)-1-(3-pyridyl)-1-butanone results in increased expression of mRNA:
- Brca1, Casp8, Twist1 (PMID 21167638)
- Odc1 (PMID 11301052)

4-(N-methyl-N-nitrosamino)-1-(3-pyridyl)-1-butanone results in decreased expression of protein:
- Slc19a2, Slc19a3 (PMID 24244374)

4-(N-methyl-N-nitrosamino)-1-(3-pyridyl)-1-butanone results in increased expression of protein:
- Fasn (PMID 18413838)

4-(N-methyl-N-nitrosamino)-1-(3-pyridyl)-1-butanone results in increased mutagenesis of gene:
- Hprt1 (PMID 15613823)

4-(N-methyl-N-nitrosamino)-1-(3-pyridyl)-1-butanone results in increased activity of protein:
- Odc1 (PMID 11301052)

4-(N-methyl-N-nitrosamino)-1-(3-pyridyl)-1-butanone results in increased methylation of promoter:
- Rarb (PMID 14656941)

Interactions in context:
- 4-(N-methyl-N-nitrosamino)-1-(3-pyridyl)-1-butanone results in increased phosphorylation of and results in increased activity of AKT1 protein (PMID 12511591)
- [Tetrachlorodibenzodioxin co-treated with 4-(N-methyl-N-nitrosamino)-1-(3-pyridyl)-1-butanone] results in increased expression of BRCA1 mRNA (PMID 21167638)
- [Tetrachlorodibenzodioxin co-treated with 4-(N-methyl-N-nitrosamino)-1-(3-pyridyl)-1-butanone] results in decreased expression of CDKN2A mRNA (PMID 21167638)
- [Tetrachlorodibenzodioxin co-treated with 4-(N-methyl-N-nitrosamino)-1-(3-pyridyl)-1-butanone] results in decreased expression of CDKN2A protein (PMID 21167638)
- [Tetrachlorodibenzodioxin co-treated with 4-(N-methyl-N-nitrosamino)-1-(3-pyridyl)-1-butanone] results in decreased expression of FOS mRNA (PMID 21167638)
- Dibutyl Phthalate promotes the reaction [[Ozone co-treated with 4-(N-methyl-N-nitrosamino)-1-(3-pyridyl)-1-butanone] results in increased mutagenesis of HPRT1 gene] (PMID 15613823)
- [Ozone co-treated with 4-(N-methyl-N-nitrosamino)-1-(3-pyridyl)-1-butanone] results in increased mutagenesis of HPRT1 gene (PMID 15613823)
- [Tetrachlorodibenzodioxin co-treated with 4-(N-methyl-N-nitrosamino)-1-(3-pyridyl)-1-butanone] results in decreased expression of JUN mRNA (PMID 21167638)
- [Lipopolysaccharides co-treated with 4-(N-methyl-N-nitrosamino)-1-(3-pyridyl)-1-butanone] results in increased mutagenesis of KRAS gene (PMID 21868532)
- [Tetrachlorodibenzodioxin co-treated with 4-(N-methyl-N-nitrosamino)-1-(3-pyridyl)-1-butanone] results in decreased expression of MMP9 mRNA (PMID 21167638)
- tocopheryloxybutyric acid inhibits the reaction [4-(N-methyl-N-nitrosamino)-1-(3-pyridyl)-1-butanone results in increased activity of ODC1 protein] (PMID 11301052)
- tocopheryloxybutyric acid inhibits the reaction [4-(N-methyl-N-nitrosamino)-1-(3-pyridyl)-1-butanone results in increased expression of ODC1 mRNA] (PMID 11301052)
- [Tetrachlorodibenzodioxin co-treated with 4-(N-methyl-N-nitrosamino)-1-(3-pyridyl)-1-butanone] results in decreased expression of PLAU mRNA (PMID 21167638)
- POR affects the susceptibility to 4-(N-methyl-N-nitrosamino)-1-(3-pyridyl)-1-butanone (PMID 22710403)
- [Tetrachlorodibenzodioxin co-treated with 4-(N-methyl-N-nitrosamino)-1-(3-pyridyl)-1-butanone] results in decreased expression of S100A4 mRNA (PMID 21167638)
- [4-(N-methyl-N-nitrosamino)-1-(3-pyridyl)-1-butanone results in decreased expression of SLC19A2 protein] which results in decreased uptake of Thiamine (PMID 24244374)
- [4-(N-methyl-N-nitrosamino)-1-(3-pyridyl)-1-butanone results in decreased expression of SLC19A3 protein] which results in decreased uptake of Thiamine (PMID 24244374)
- [Tetrachlorodibenzodioxin co-treated with 4-(N-methyl-N-nitrosamino)-1-(3-pyridyl)-1-butanone] results in increased expression of TRP53 mRNA (PMID 21167638)

Effects on cell and tissue processes:
- 4-(N-methyl-N-nitrosamino)-1-(3-pyridyl)-1-butanone results in increased cell population proliferation, in Lung (PMID 11301052)
- tocopheryloxybutyric acid inhibits the reaction [4-(N-methyl-N-nitrosamino)-1-(3-pyridyl)-1-butanone results in increased cell population proliferation], in Lung (PMID 11301052)
- 4-(N-methyl-N-nitrosamino)-1-(3-pyridyl)-1-butanone results in increased DNA methylation, in Lung (PMID 1893372)
- 4-phenylbutyl isothiocyanate inhibits the reaction [4-(N-methyl-N-nitrosamino)-1-(3-pyridyl)-1-butanone results in increased DNA methylation], in Lung (PMID 1893372)
- 6-phenylhexyl isothiocyanate inhibits the reaction [4-(N-methyl-N-nitrosamino)-1-(3-pyridyl)-1-butanone results in increased DNA methylation], in Lung (PMID 1893372)
- Carbon Monoxide inhibits the reaction [4-(N-methyl-N-nitrosamino)-1-(3-pyridyl)-1-butanone results in increased DNA methylation], in Lung (PMID 1893372)
- Glutathione inhibits the reaction [4-(N-methyl-N-nitrosamino)-1-(3-pyridyl)-1-butanone results in increased DNA methylation], in Lung (PMID 1893372)
- Metyrapone inhibits the reaction [4-(N-methyl-N-nitrosamino)-1-(3-pyridyl)-1-butanone results in increased DNA methylation], in Lung (PMID 1893372)
- phenethyl isothiocyanate inhibits the reaction [4-(N-methyl-N-nitrosamino)-1-(3-pyridyl)-1-butanone results in increased DNA methylation], in Lung (PMID 1893372)
- 4-(N-methyl-N-nitrosamino)-1-(3-pyridyl)-1-butanone results in increased DNA modification, in Lung (PMID 27728767)
- [4-(N-methyl-N-nitrosamino)-1-(3-pyridyl)-1-butanone results in increased DNA modification] which results in increased abundance of O-(6)-methylguanine, in Lung (PMID 27728767)
- 7,8-dihydromethysticin inhibits the reaction [4-(N-methyl-N-nitrosamino)-1-(3-pyridyl)-1-butanone results in increased DNA modification], in Lung (PMID 27728767)
- 7,8-dihydromethysticin inhibits the reaction [[4-(N-methyl-N-nitrosamino)-1-(3-pyridyl)-1-butanone results in increased DNA modification] which results in increased abundance of O-(6)-methylguanine], in Lung (PMID 27728767)
- [Benzo(a)pyrene co-treated with 4-(N-methyl-N-nitrosamino)-1-(3-pyridyl)-1-butanone] affects metabolic process, in Feces (PMID 33939976)
- [[Benzo(a)pyrene co-treated with 4-(N-methyl-N-nitrosamino)-1-(3-pyridyl)-1-butanone] affects metabolic process] which affects the abundance of alpha-Linolenic Acid, in Feces (PMID 33939976)
- [[Benzo(a)pyrene co-treated with 4-(N-methyl-N-nitrosamino)-1-(3-pyridyl)-1-butanone] affects metabolic process] which affects the abundance of Androstenedione, in Feces (PMID 33939976)
- [[Benzo(a)pyrene co-treated with 4-(N-methyl-N-nitrosamino)-1-(3-pyridyl)-1-butanone] affects metabolic process] which affects the abundance of arachidic acid, in Feces (PMID 33939976)
- [[Benzo(a)pyrene co-treated with 4-(N-methyl-N-nitrosamino)-1-(3-pyridyl)-1-butanone] affects metabolic process] which affects the abundance of Arginine, in Feces (PMID 33939976)
- [[Benzo(a)pyrene co-treated with 4-(N-methyl-N-nitrosamino)-1-(3-pyridyl)-1-butanone] affects metabolic process] which affects the abundance of Bilirubin, in Feces (PMID 33939976)
- [[Benzo(a)pyrene co-treated with 4-(N-methyl-N-nitrosamino)-1-(3-pyridyl)-1-butanone] affects metabolic process] which affects the abundance of Chenodeoxycholic Acid, in Feces (PMID 33939976)
- [[Benzo(a)pyrene co-treated with 4-(N-methyl-N-nitrosamino)-1-(3-pyridyl)-1-butanone] affects metabolic process] which affects the abundance of Cholic Acid, in Feces (PMID 33939976)
- [[Benzo(a)pyrene co-treated with 4-(N-methyl-N-nitrosamino)-1-(3-pyridyl)-1-butanone] affects metabolic process] which affects the abundance of Corticosterone, in Feces (PMID 33939976)
- [[Benzo(a)pyrene co-treated with 4-(N-methyl-N-nitrosamino)-1-(3-pyridyl)-1-butanone] affects metabolic process] which affects the abundance of Estradiol, in Feces (PMID 33939976)
- [[Benzo(a)pyrene co-treated with 4-(N-methyl-N-nitrosamino)-1-(3-pyridyl)-1-butanone] affects metabolic process] which affects the abundance of Glycocholic Acid, in Feces (PMID 33939976)
- [[Benzo(a)pyrene co-treated with 4-(N-methyl-N-nitrosamino)-1-(3-pyridyl)-1-butanone] affects metabolic process] which affects the abundance of Guanine, in Feces (PMID 33939976)
- [[Benzo(a)pyrene co-treated with 4-(N-methyl-N-nitrosamino)-1-(3-pyridyl)-1-butanone] affects metabolic process] which affects the abundance of hippuric acid, in Feces (PMID 33939976)
- [[Benzo(a)pyrene co-treated with 4-(N-methyl-N-nitrosamino)-1-(3-pyridyl)-1-butanone] affects metabolic process] which affects the abundance of Histidine, in Feces (PMID 33939976)
- [[Benzo(a)pyrene co-treated with 4-(N-methyl-N-nitrosamino)-1-(3-pyridyl)-1-butanone] affects metabolic process] which affects the abundance of Hydrocortisone, in Feces (PMID 33939976)
- [[Benzo(a)pyrene co-treated with 4-(N-methyl-N-nitrosamino)-1-(3-pyridyl)-1-butanone] affects metabolic process] which affects the abundance of Inosine, in Feces (PMID 33939976)
- [[Benzo(a)pyrene co-treated with 4-(N-methyl-N-nitrosamino)-1-(3-pyridyl)-1-butanone] affects metabolic process] which affects the abundance of Linoleic Acid, in Feces (PMID 33939976)
- [[Benzo(a)pyrene co-treated with 4-(N-methyl-N-nitrosamino)-1-(3-pyridyl)-1-butanone] affects metabolic process] which affects the abundance of Phosphorylcholine, in Feces (PMID 33939976)
- [[Benzo(a)pyrene co-treated with 4-(N-methyl-N-nitrosamino)-1-(3-pyridyl)-1-butanone] affects metabolic process] which affects the abundance of Pregnanolone, in Feces (PMID 33939976)
- [[Benzo(a)pyrene co-treated with 4-(N-methyl-N-nitrosamino)-1-(3-pyridyl)-1-butanone] affects metabolic process] which affects the abundance of Progesterone, in Feces (PMID 33939976)
- [[Benzo(a)pyrene co-treated with 4-(N-methyl-N-nitrosamino)-1-(3-pyridyl)-1-butanone] affects metabolic process] which affects the abundance of Pyridoxamine, in Feces (PMID 33939976)
- [[Benzo(a)pyrene co-treated with 4-(N-methyl-N-nitrosamino)-1-(3-pyridyl)-1-butanone] affects metabolic process] which affects the abundance of Retinaldehyde, in Feces (PMID 33939976)
- [[Benzo(a)pyrene co-treated with 4-(N-methyl-N-nitrosamino)-1-(3-pyridyl)-1-butanone] affects metabolic process] which affects the abundance of S-Adenosylmethionine, in Feces (PMID 33939976)
- [[Benzo(a)pyrene co-treated with 4-(N-methyl-N-nitrosamino)-1-(3-pyridyl)-1-butanone] affects metabolic process] which affects the abundance of safingol, in Feces (PMID 33939976)
- [[Benzo(a)pyrene co-treated with 4-(N-methyl-N-nitrosamino)-1-(3-pyridyl)-1-butanone] affects metabolic process] which affects the abundance of Sphingosine, in Feces (PMID 33939976)
- [[Benzo(a)pyrene co-treated with 4-(N-methyl-N-nitrosamino)-1-(3-pyridyl)-1-butanone] affects metabolic process] which affects the abundance of Taurocholic Acid, in Feces (PMID 33939976)
- [[Benzo(a)pyrene co-treated with 4-(N-methyl-N-nitrosamino)-1-(3-pyridyl)-1-butanone] affects metabolic process] which affects the abundance of Urobilinogen, in Feces (PMID 33939976)
- [[Benzo(a)pyrene co-treated with 4-(N-methyl-N-nitrosamino)-1-(3-pyridyl)-1-butanone] affects metabolic process] which affects the abundance of xanthosine, in Feces (PMID 33939976)
- 4-(N-methyl-N-nitrosamino)-1-(3-pyridyl)-1-butanone results in increased positive regulation of cell population proliferation (PMID 9659588)
- Tea inhibits the reaction [4-(N-methyl-N-nitrosamino)-1-(3-pyridyl)-1-butanone results in increased positive regulation of cell population proliferation] (PMID 9659588)
